Network-based computational and experimental framework for repurposing compounds toward the treatment of non-alcoholic fatty liver disease
A network-based computational and experimental framework for repurposing compounds toward the treatment of non-alcoholic fatty liver disease. Danae Stella Zareifi, et al. iScience. 2022 Mar 18;25(3):103890. PMC8889147, F3

Network representation of the identification process and resulting repurposed compounds, as proposed by the DR platform(A) Schematic representation of the repurposed compounds identification process.(B) The target pathways depicted in blue in the center of the graph belong at the intersection of the “Clinical Data Pathway Group” and “Steatogenic Compounds Pathway Group”. The differentially expressed genes (DE-Gs) and the pathways affected by each compound are illustrated in gray circles. Each steatosis-inducing compound was used as a “signature question” to cMap. The cMap tool compares two-sample distributions using the Kolmogorov-Smirnov (K-S) statistical test and calculates an Enrichment Score that takes values in the interval [-1,1]. ES > 0 signifies that two drugs present similar gene signature, while ES < 0 means that two drugs have reverse gene signatures. The steatosis-inducing compounds are depicted in rectangles of different colors. Every steatosis-inducing compound drugs with ES > 0 or ES < 0 is illustrated with rectangles of the same color scale. Lines connect each compound and drug with their target genes and the pathways they affect.

Text mining of the figure suggests these Homo sapiens genes: GLS, SQLE, ALB, SLCO1A2, REST, ADRB1, ADRB2, ACAA1, ADRB3, CYP1A2, PTGS2, PPARA, CXCR1, PPARG, PPARD, ACADSB, PPT1, NAMA, ABCB1, DBH, CYP21A2, OGDH, NR3C1, EBP, PLAU, TPO, ACHE, ESD
Text mining of the figure suggests these Mus musculus genes: Gls, Sqle, Alb, Rest, Adrb1, Adrb2, Adrb3, Cyp1a2, Ptgs2, Ppara, Cxcr1, Pparg, Ppard, Acadsb, Ppt1, Dbh, Ogdh, Nr3c1, Ebp, Plau, Tpo, Ache, Esd, da
